Col6a1 mouse PMID:26565691
GO-CAM causal activity model. Organism: Mus musculus.
Gene products: Col6a1

Activities:
1. activity of Col6a1 [PMID 26565691]
   occurs in: skeletal muscle [PMID 26565691]
   is causally upstream of or within response to polyamine macromolecule [PMID 26565691]
2. activity of Col6a1 [PMID 26565691]
   occurs in: skeletal muscle [PMID 26565691]
   is causally upstream of or within autophagy [PMID 26565691]
3. activity of Col6a1 [PMID 26565691]
   occurs in: skeletal muscle [PMID 26565691]
   is causally upstream of or within gene expression [PMID 26565691]
4. activity of Col6a1 [PMID 26565691]
   occurs in: skeletal muscle [PMID 26565691]
   is causally upstream of or within protein lipidation [PMID 26565691]
5. activity of Col6a1 [PMID 26565691]
   occurs in: skeletal muscle [PMID 26565691]
   is causally upstream of or within organelle organization [PMID 26565691]
6. activity of Col6a1 [PMID 26565691]
   occurs in: skeletal muscle [PMID 26565691]
   is causally upstream of or within phosphatidylinositol 3-kinase/protein kinase B signal transduction [PMID 26565691]
7. activity of Col6a1 [PMID 26565691]
   occurs in: skeletal muscle [PMID 26565691]
   is causally upstream of or within apoptotic process [PMID 26565691]
8. activity of Col6a1 [PMID 26565691]
   is causally upstream of or within skeletal muscle organ development [PMID 26565691]